Organism: Influenza A virus (A/swine/Wisconsin/1/1961(H1N1))
EC: 3.2.1.18
Specific function: Catalyzes the removal of terminal sialic acid residues from viral and cellular glycoconjugates. Cleaves off the terminal sialic acids on the glycosylated HA during virus budding to facilitate virus release. Additionally helps virus spread through the circulation by further removing sialic acids from the cell surface. These cleavages prevent self-aggregation and ensure the efficient spread of the progeny virus from cell to cell. Otherwise, infection would be limited to one round of replication. Described as a receptor-destroying enzyme because it cleaves a terminal sialic acid from the cellular receptors. May facilitate viral invasion of the upper airways by cleaving the sialic acid moieties on the mucin of the airway epithelial cells. Likely to plays a role in the budding process through its association with lipid rafts during intracellular transport. May additionally display a raft-association independent effect on budding. Plays a role in the determination of host range restriction on replication and virulence. Sialidase activity in late endosome/lysosome traffic seems to enhance virus replication.
Domains: Neur (PF00064)

## Gene Ontology
Biological process: carbohydrate metabolic process; viral budding from plasma membrane
Cellular component: host cell plasma membrane; integral to membrane; virion membrane
Molecular function: exo-alpha-(2->8)-sialidase activity; exo-alpha-(2->6)-sialidase activity; exo-alpha-(2->3)-sialidase activity; metal ion binding

Protein: Neuraminidase (gene NA, UniProt B3EUQ9, HMDBP14412)